Protein: Wasf1 (WASP family member 1)
Species: Rattus norvegicus
Database: PhosphoSitePlus regulatory sites
Protein type: Cytoskeletal; Motility/polarity/chemotaxis
UniProt: Q5BJU7

Modified sites with a known effect (3):
- S310 phosphorylation: LIENRPQsPAAGRTP | function: intracellular localization | process: cytoskeletal reorganization | PMID 19460862
- S397 phosphorylation: APPLVQPsPPVARAA | function: intracellular localization | process: cytoskeletal reorganization | PMID 19460862
- S441 phosphorylation: PPGIRPSsPVTVAAL | function: intracellular localization | process: cytoskeletal reorganization | PMID 19460862
